STOM (stomatin)
Signalling relations curated in SPIKE. Organism: Homo sapiens.

Interacts with: TRIP6 (Y2H) [PMID 17145710, 17353931]; CUL2 (Y2H) [PMID 17145710, 17353931]; PUF60 (IP) [PMID 17353931]; ATIC (Y2H) [PMID 17145710, 17353931]